Ligand: ARRB2
Organism: Homo sapiens
Protein name: Beta-arrestin-2

Receptors in cell-cell communication lists:
- ADRB2 (Beta-2 adrenergic receptor): listed by Cellinker (via LIANA)
- ENG (Endoglin): listed by Cellinker (via LIANA)